# Escherichia EspJ to IGG-FCGR-RAC signaling pathway
KEGG network element N01091, Homo sapiens
Type: Pathogen

Definition:
EspJ -| SRC -> FCGR

Steps:
Step 1: EspJ (espJ) inhibits SRC.
Step 2: SRC activates FCGR (FCGR1A, FCGR2A, FCGR3A, FCGR3B).

Perturbants:
- K23648 (EspJ)  espJ; T3SS secreted effector ADP-ribosyltransferase EspJ

Genes:
- SRC; SRC proto-oncogene, non-receptor tyrosine kinase (GeneID 6714)
- FCGR1A; Fc fragment of IgG receptor Ia (GeneID 2209)
- FCGR2A; Fc fragment of IgG receptor IIa (GeneID 2212)
- FCGR3A; Fc fragment of IgG receptor IIIa (GeneID 2214)
- FCGR3B; Fc fragment of IgG receptor IIIb (GeneID 2215)

Network maps:
- Pathogenic Escherichia coli (nt06180)

Pathways:
- Pathogenic Escherichia coli infection (hsa05130)

Diseases:
- Enterohemorrhagic Escherichia coli (EHEC) infection (H00277)
- Enteropathogenic Escherichia coli (EPEC) infection (H00278)

References:
- Young JC et al. The Escherichia coli effector EspJ blocks Src kinase activity via amidation and ADP ribosylation. Nat Commun 5:5887 (2014) doi:10.1038/ncomms6887
